Cdx4 (MGI:MGI:88362)
Organism: Mus musculus
Type: Gene Ontology causal activity model

Annotated activities:
- Cdx4 acts causally upstream of or within anterior/posterior pattern specification (occurs in embryo) [PMID 19853565]
- Cdx4 acts causally upstream of or within placenta development (results in development of allantois) [PMID 16396910]
- Cdx4 acts causally upstream of or within blood vessel development (occurs in extraembryonic vascular system) [PMID 16396910]
- Cdx4 acts causally upstream of or within labyrinthine layer development (results in development of extraembryonic component) [PMID 19853565]
- Cdx4 acts causally upstream of or within negative regulation of transcription by RNA polymerase II (input Utf1) [PMID 16325584]
- Cdx4 acts causally upstream of or within placenta development (results in development of chorion) [PMID 16396910]
- Cdx4 acts causally upstream of or within negative regulation of transcription by RNA polymerase II (input Fgf4) [PMID 16325584]